Pentose phosphate pathway in Clostridium botulinum (strain ATCC 19397 / Type A)

Class: Carbohydrate degradation

Sub-pathway: D-glyceraldehyde 3-phosphate and beta-D-fructose 6-phosphate from D-ribose 5-phosphate and D-xylulose 5-phosphate (non-oxidative stage)
Step 2 of 3: Transaldolase, gene tal (CLB_1321), UniProt A7FTH1, EC 2.2.1.2
  D-sedoheptulose 7-phosphate + D-glyceraldehyde 3-phosphate = D-erythrose 4-phosphate + beta-D-fructose 6-phosphate [RHEA:17053]
  Location: Cytoplasm
  Evidence for the pathway: by sequence model
